Reaction: 5 hydron (CHEBI:15378) + nitrite (CHEBI:16301) + 4 iron(2+) (CHEBI:29033) => hydroxylamine (CHEBI:15429) + water (CHEBI:15377) + 4 iron(3+) (CHEBI:29034)

Catalytic residues:
- His257 (His233 in PDB 1fgj chain A, CATH 1.10.780.10): electrostatic stabiliser
- Asp291 (Asp267 in PDB 1fgj chain A): steric role
- His292 (His268 in PDB 1fgj chain A): steric role
- Tyr358 (Tyr334 in PDB 1fgj chain A, CATH 1.20.850.10): steric role
- Tyr491 (Tyr467 in PDB 1fgj chain A, CATH 1.20.850.10): activator, covalently attached

Mechanism proposal 1 (rating 3 of 3): The reaction centre of hydroxylamine oxioreductase is an unusual haem group, cross linked to Tyr467 of a separate sub unit through a covalent bond. This linking meso-substituted haem group, P460 extracts two electrons from the substrate and transfers them to cytochrome c through the six surrounding c type haem groups. His233 is the axial ligand to Fe in P460 while the proximal site is free for hydroxylamine binding. The residues Asp267, His268 and Tyr334 protrude towards the catalytic haem group in the upper portion of the catalytic pocket and are thought to aid the extraction of electrons from hydroxylamine.
Step 1. 
References: (PMID:9095195); (PMID:18336913); (PMID:25277374)

The enzyme is hydroxylamine oxidase (EC 1.7.2.6), M-CSA entry 581. Reference protein: hao1 (Q50925) of Nitrosomonas europaea (strain ATCC 19718 / CIP 103999 / KCTC 2705 / NBRC 14298).
Hydroxylamine oxioreductase catalyses the conversion of hydroxylamines to nitrite. This is the second step in the respiratory system of nitrifying chemoautotrophic bacteria. Ammonia mono-oxygenase produces hydroxylamine which is reduced by hydroxylamine oxioreductase to product electrons which feed into an electron transport chain to produce energy. The enzyme employs 24 haem groups across three sub units which interact in a uniquely complicated electron transport chain.
